MNXR178414: RXN0-295.c

Reaction: CPLX-172 = PC00003 + alpha-L-arabinopyanose
Not balanced or not checked.

The same reaction in each source database:
- ModelSEED rxn28641 (RXN0-295.c): PC00003 + alpha-L-arabinopyranose = CPLX-172
